LIFR
Organism: Homo sapiens
Protein name: Leukemia inhibitory factor receptor

Ligands in cell-cell communication lists:
LIF (Leukemia inhibitory factor): listed by Baccin 2019 (via LIANA), CellCall (via LIANA), CellTalkDB, ConnectomeDB2025, EMBRACE (via LIANA), Guide to Pharmacology (via LIANA), HPMR (via LIANA), Kirouac 2010 (via LIANA), LRdb, NicheNet v1, NicheNet v2, OmniPath ligrecextra, Pavlicev 2017, Qiao 2014, Ramilowski 2015, Raredon 2019, connectomeDB2020, iTALK; secreted ligand; literature supported; stimulation; Interleukins; PMID 12601009, 9716487, 16051226, 19833085, 9852103, 10428964, 7521688, 8999038, 22595692, 8662595, 7512720, 11306493, 9143707, 26192618, 24857661, 24710148, 21840487, 36930708, 23331499
CNTF (Ciliary neurotrophic factor): listed by Baccin 2019 (via LIANA), CellCall (via LIANA), CellTalkDB, ConnectomeDB2025, EMBRACE (via LIANA), Guide to Pharmacology (via LIANA), HPMR (via LIANA), LRdb, NicheNet v1, NicheNet v2, OmniPath ligrecextra, Pavlicev 2017, Qiao 2014, Ramilowski 2015, connectomeDB2020, iTALK; secreted ligand; literature supported; stimulation; PMID 26198319, 32196115, 12643274, 16051226, 10966616, 18775332, 10207005, 36930708
OSM (Oncostatin-M): listed by Baccin 2019 (via LIANA), CellCall (via LIANA), CellTalkDB, ConnectomeDB2025, EMBRACE (via LIANA), Guide to Pharmacology (via LIANA), LRdb, NicheNet v1, NicheNet v2, OmniPath ligrecextra, Pavlicev 2017, Qiao 2014, Ramilowski 2015, Raredon 2019, connectomeDB2020, iTALK; secreted ligand; literature supported; stimulation; Interleukins; PMID 10854424, 1542794, 1536831, 16051226, 10997905, 8999038
CTF1 (Cardiotrophin-1): listed by Baccin 2019 (via LIANA), CellCall (via LIANA), CellTalkDB, ConnectomeDB2025, EMBRACE (via LIANA), Guide to Pharmacology (via LIANA), LRdb, NicheNet v1, NicheNet v2, OmniPath ligrecextra, Pavlicev 2017, Qiao 2014, Ramilowski 2015, connectomeDB2020, iTALK; secreted ligand; inferred from the human pair; literature supported; stimulation; PMID 11834704, 9030543, 23331499
CLCF1 (Cardiotrophin-like cytokine factor 1): listed by Baccin 2019 (via LIANA), CellTalkDB, ConnectomeDB2025, EMBRACE (via LIANA), Guide to Pharmacology (via LIANA), HPMR (via LIANA), LRdb, NicheNet v1, NicheNet v2, OmniPath ligrecextra, Ramilowski 2015, connectomeDB2020, iTALK; secreted ligand; literature supported; stimulation; PMID 10966616, 11285233, 36930708
FAM3C (Protein FAM3C): listed by ConnectomeDB2025, ICELLNET v2, LIANA consensus, NicheNet v2, connectomeDB2020; Cytokine: type 1; secreted ligand; PMID 30692635
CRLF1 (Cytokine receptor-like factor 1): listed by Guide to Pharmacology (via LIANA), NicheNet v1, NicheNet v2, OmniPath ligrecextra; predicted; stimulation
SLC6A8 (Sodium- and chloride-dependent creatine transporter 1): listed by Cellinker (via LIANA), LIANA consensus, NicheNet v2
ANXA1 (Annexin A1): listed by NicheNet v1; predicted
D-Mannose: listed by MetaLinksDB; metabolite binding; score 800
DSG2 (Desmoglein-2): listed by NicheNet v1; predicted
IL6 (Interleukin-6): listed by NicheNet v1; predicted
L-Fucose: listed by MetaLinksDB; metabolite binding; score 800
LAMA1 (Laminin subunit alpha-1): listed by NicheNet v1; predicted
PCDH7 (Protocadherin-7): listed by NicheNet v1; predicted
cardiotrophin 1 (CTF1): listed by Kirouac 2010
leukemia inhibitory factor (LIF): listed by Kirouac 2010